Reaction: 14 1,4-dihydroxy-6-naphthoate = 12 cyclic dehypoxanthinylfutalosinate
Not balanced or not checked.

The same reaction in each source database:
- ModelSEED: 12 Cyclic de-hypoxanthine futalosine = 25 H+ + 14 1,4-Dihydroxy-6-naphthoate

Names: R_R08589_c

Source identifiers: ModelSEED rxn31546
MetaNetX MNXR179881
